Curated chemical-gene interactions, Comparative Toxicogenomics Database
Organism: Rattus norvegicus

Effects on cell and tissue processes:
- the compound results in increased activation of cysteine-type endopeptidase activity involved in apoptotic process, in Hepatocytes, Cells, Cultured (PMID 29655783)
- the compound results in decreased ATP biosynthetic process, in Hepatocytes, Cells, Cultured (PMID 29655783)
- the compound affects regulation of cellular response to drug, in Microsomes, Liver (PMID 38401715)
- [the compound affects regulation of cellular response to drug] which results in decreased metabolism of Ticagrelor, in Microsomes, Liver (PMID 38401715)
- [[the compound affects regulation of cellular response to drug] which results in decreased metabolism of Ticagrelor] which results in decreased abundance of AR C124910XX, in Microsomes, Liver (PMID 38401715)
- [Lycopene affects xenobiotic metabolic process] which results in decreased metabolism of the compound, in Plasma (PMID 39396719)
- [Lycopene affects xenobiotic metabolic process] which results in decreased metabolism of the compound, in Microsomes, Liver (PMID 39396719)
- [shikonin affects xenobiotic metabolic process] which results in decreased metabolism of the compound, in Plasma (PMID 39396719)
- [shikonin affects xenobiotic metabolic process] which results in decreased metabolism of the compound, in Microsomes, Liver (PMID 39396719)

Compound: ponatinib (MeSH C545373)
